NAMPT
Organism: Homo sapiens
Protein name: Nicotinamide phosphoribosyltransferase

Receptors in cell-cell communication lists:
1. INSR (Insulin receptor): listed by CellChatDB (via LIANA), Cellinker (via LIANA), EMBRACE (via LIANA), LIANA consensus, LRdb, NicheNet v1, NicheNet v2, OmniPath ligrecextra, Ramilowski 2015, connectomeDB2020, iTALK; secreted ligand; literature supported; stimulation; PMID 15604363, 28490838
2. ADORA2A (Adenosine receptor A2a): listed by CellPhoneDB (via LIANA), CellTalkDB, LIANA consensus, NicheNet v1, NicheNet v2, Qiao 2014; predicted; PMID 32103204
3. ITGA5+ITGB1: listed by CellChatDB (via LIANA), CellChatDB v2, Cellinker (via LIANA), LIANA consensus; VISFATIN signalling; secreted signaling; PMID 28490838
4. NTRK1 (High affinity nerve growth factor receptor): listed by CellPhoneDB (via LIANA), NicheNet v1; predicted
5. ANXA6 (Annexin A6): listed by NicheNet v1; predicted
6. CUL5 (Cullin-5): listed by NicheNet v1; predicted
7. IGF1R (Insulin-like growth factor 1 receptor): listed by NicheNet v1; predicted
8. IL13RA2 (Interleukin-13 receptor subunit alpha-2): listed by CellPhoneDB (via LIANA)
9. ITGA5 (Integrin alpha-5): listed by NicheNet v2
10. ITGB1 (Integrin beta-1): listed by NicheNet v2
11. NRBF2 (Nuclear receptor-binding factor 2): listed by Qiao 2014
12. P2RY6 (P2Y purinoceptor 6): listed by CellPhoneDB (via LIANA)
13. TLR4 (Toll-like receptor 4): listed by ConnectomeDB2025; PMID 26272519